NADK (Homo sapiens): relations recorded in Comparative Toxicogenomics Database

NADK controls consumption of NAD [PMID 22954684].
NADK controls production of NADP.
NADK is affected by Arsenic [PMID 25304211]; FR900359 [PMID 37730182]; Vitamin E [PMID 19244175]; all-trans-retinoic acid [PMID 33167477]; aristolochic acid A [PMID 33212167]; atrazine [PMID 22378314]; benzo[a]pyrene [PMID 27901495]; bisphenol A [PMID 31601247]; bortezomib [PMID 20977926]; butanal [PMID 26079696]; cadmium atom [PMID 35301059]; caffeine [PMID 35688186]; doxorubicin [PMID 29803840]; fulvestrant [PMID 31601247]; isotretinoin [PMID 20436886]; motexafin gadolinium [PMID 16357179]; nickel atom [PMID 23195993]; ozone [PMID 35430440]; paracetamol [PMID 21420995]; quercetin [PMID 35688186]; valproic acid [PMID 29154799]; zinc acetate [PMID 16357179].